MNXR182419: NAD(P)H dehydrogenase (plastoquinone)

Reaction: NADH + plastoquinone-9 = plastoquinol A + NAD(+)
Not balanced or not checked.
Compounds:
- NADH (MNXM10; chebi:57945), C21H27N7O14P2, charge -2, SMILES NC(=O)C1=CN([C@@H]2O[C@H](COP(=O)([O-])OP(=O)([O-])OC[C@H]3O[C@@H](N4C=NC5=C4N=CN=C5N)[C@H](O)[C@@H]3O)[C@@H](O)[C@H]2O)C=CC1
- plastoquinone-9 (MNXM732531; chebi:28377), C53H80O2, charge 0, SMILES CC(C)=CCC/C(C)=C/CC/C(C)=C/CC/C(C)=C/CC/C(C)=C/CC/C(C)=C/CC/C(C)=C/CC/C(C)=C/CC/C(C)=C/CC1=CC(=O)C(C)=C(C)C1=O
- plastoquinol A (MNXM680680; seedM:cpd29046)
- NAD(+) (MNXM8; chebi:57540), C21H26N7O14P2, charge -1, SMILES NC(=O)C1=CC=C[N+]([C@@H]2O[C@H](COP(=O)([O-])OP(=O)([O-])OC[C@H]3O[C@@H](N4C=NC5=C4N=CN=C5N)[C@H](O)[C@@H]3O)[C@@H](O)[C@H]2O)=C1
EC numbers: 1.6.5.2 (NAD(P)H dehydrogenase (quinone))

The same reaction in each source database:
- ModelSEED rxn37624 (NAD(P)H dehydrogenase (plastoquinone); RXN-12303.c.plantexp.CPDQT-459_NAD_NADH_PLASTOQUINONE-9): NADH + 3 H+ + Plastoquinone A = NAD + plastoquinol A
